Relations of Homo sapiens RNU6-415P in Comparative Toxicogenomics Database, through Pathway Commons

RNU6-415P is affected by methylparaben [PMID 31745603].